EC 1.6.5.2: NAD(P)H dehydrogenase (quinone) (BRENDA) (part 3 of 10)
Inhibitors (-) in Homo sapiens: 2-(2,4-dinitrophenyl)-7-nitro-1,2,3,4-tetrahydronaphthalene [Burke 2011]; 2-[2,4-dinitro-6-(trifluoromethyl)phenyl]-1,2,3,4-tetrahydronaphthalene [Burke 2011]; 2-[2,4-dinitro-6-(trifluoromethyl)phenyl]-5-nitro-1,2,3,4-tetrahydronaphthalene [Burke 2011]; 2-[2,4-dinitro-6-(trifluoromethyl)phenyl]-7-nitro-1,2,3,4-tetrahydronaphthalene [Burke 2011]; 3,5-dinitro-2-(1,2,3,4-tetrahydronaphthalen-2-yl)benzamide [Burke 2011]; 3,5-dinitro-2-(1,2,3,4-tetrahydronaphthalen-2-yl)benzoic acid [Burke 2011]; 3,5-dinitro-2-(5-nitro-1,2,3,4-tetrahydronaphthalen-2-yl)benzoic acid [Burke 2011]; 3,5-dinitro-2-(7-nitro-1,2,3,4-tetrahydronaphthalen-2-yl)benzoic acid [Burke 2011]; 4,10-dinitro-5,6-dihydrobenzimidazo[2,1-a]isoquinoline 12-oxide [Burke 2011]; 4,10-dinitro-5,6-dihydrobenzimidazo[2,1-a]isoquinoline-9-carboxamide 12-oxide [Burke 2011]; 4,10-dinitro-8-(trifluoromethyl)-5,6-dihydrobenzimidazo[2,1-a]isoquinoline 12-oxide [Burke 2011]; synthesis of 2-nitroaryl-1,2,3,4-tetrahydroisoquinolines, nitro-substituted 5,6-dihydrobenzimidazo[2,1-a]isoquinoline N-oxides and related heterocycles as potential bioreducible substrates for the enzymes NAD(P)H: quinone oxidoreductase 1, NQO1, overview [Burke 2011]; 3-([[4-Iodophenyl]thio]methyl)-5-methoxy-1,2-dimethyl-1H-indole-4,7-dione (compound based on the selective binding of indolequinone analogs to the active site of NQO1 by the stacking effect. [125]I-marked compound can be used as an internal radiation agent for the treatment of cancer) [Sasaki 2014]; 4-hydroxy-3-[(2E)-3-(4-hydroxyphenyl)prop-2-enoyl]-2H-1-benzopyran-2-one (10 microM, 89.2% inhibition. At 0.0084 microM, 50% toxicity in A549 cells in the presence of 20 mM beta-lapachone. Inhibitor is used to built a functional affinity-based small-molecule fluoresent probe composed of the NQO1 inhibitor as the recognition group, a linker and the fluorophores group FITC) [Bian 2017]
Ki in Homo sapiens: 0.07 mM for 5,7-dihydroxyflavone [Chen 1995a]; 0.02 mM for 5,6-dimethylxanthenone-4-acetic acid [Phillips 1999]; 0.075 mM for flavone-8-acetic acid [Phillips 1999]; 0.00045 mM for 5-methoxy-1,2-dimethyl-3-[(4-nitrophenoxy)methyl]indole-4,7-dione [Winski 2001]; 0.0648 mM for mitomycin C [Gustafson 2003]; 0.0005 mM for dicoumarol (value for lysed cells) [Lee 2005]; 0.016 mM for 7,8-dihydroxyflavone (value for lysed cells) [Lee 2005]; 0.017 mM for chrysin (value for lysed cells) [Lee 2005]; 0.309 mM for 7-hydroxyflavone (value for lysed cells) [Lee 2005]; 1.03 mM for isorhamnetin (value for lysed cells) [Lee 2005]; 6.19 mM for quercetin (value for lysed cells) [Lee 2005]
IC50 in Homo sapiens: 0.000255 mM for 3-(2,4-difluorophenoxymethyl)-6-methoxy-1,2-dimethylindole-4,7-dione [Colucci 2007]; 0.000345 mM for 5-methoxy-1,2-dimethyl-3-(2-nitrophenoxymethyl)indole-4,7-dione [Colucci 2007]; 0.000351 mM for 6-methoxy-1,2-dimethyl-3-(3-nitrophenoxymethyl)indole-4,7-dione [Colucci 2007]; 0.000352 mM for 5-methoxy-1,2-dimethyl-3-(3-nitrophenoxymethyl)indole-4,7-dione [Colucci 2007]; 0.000363 mM for 6-methoxy-1,2-dimethyl-3-(2-nitrophenoxymethyl)indole-4,7-dione [Colucci 2007]; 0.000427 mM for 5-methoxy-1,2-dimethyl-3-(2,4,6-trifluorophenoxymethyl)indole-4,7-dione [Colucci 2007]; 0.000452 mM for 6-methoxy-1,2-dimethyl-3-(2,4,6-trifluorophenoxymethyl)indole-4,7-dione [Colucci 2007]; 0.000463 mM for 3-(4-cyanophenoxymethyl)-6-methoxy-1,2-dimethylindole-4,7-dione [Colucci 2007]; 0.000496 mM for 6-methoxy-1,2-dimethyl-3-[4-(trifluoromethyl)phenoxymethyl]-indole-4,7-dione [Colucci 2007]; 0.000504 mM for 3-(4-aminophenoxymethyl)-6-methoxy-1,2-dimethylindole-4,7-dione [Colucci 2007]; 0.000529 mM for 3-(2-fluoro-4-nitrophenoxymethyl)-6-methoxy-1,2-dimethylindole-4,7-dione [Colucci 2007]; 0.000629 mM for 5-methoxy-1,2-dimethyl-3-(4-nitrophenoxymethyl)indole-4,7-dione [Colucci 2007]; 0.000638 mM for 6-methoxy-1,2-dimethyl-3-(4-nitrophenoxymethyl)indole-4,7-dione [Colucci 2007]; 0.000904 mM for 5-methoxy-1,2-dimethyl-3-(3-pyridyloxymethyl)indole-4,7-dione [Colucci 2007]; 0.000905 mM for 3-(4-fluorophenoxymethyl)-6-methoxy-1,2-dimethylindole-4,7-dione [Colucci 2007]; 0.001385 mM for 5-methoxy-1,2-dimethyl-3-(phenoxymethyl)indole-4,7-dione [Colucci 2007]; 0.001829 mM for 5-methoxy-1,2-dimethyl-3-[1-(4-nitrophenoxy)ethyl]indole-4,7-dione [Colucci 2007]; 0.002007 mM for 5-methoxy-1,2-dimethyl-3-(pyridin-4-yloxymethyl)indole-4,7-dione [Colucci 2007]; 0.002475 mM for 3-methoxy-1,2-dimethyl-3-(3-pyridyloxymethyl)indole-4,7-dione [Colucci 2007]; 0.00256 mM for 6-methoxy-1,2-dimethyl-3-(pyridin-4-yloxymethyl)indole-4,7-dione [Colucci 2007]; 0.004563 mM for 6-methoxy-1,2-dimethyl-3-(phenoxymethyl)indole-4,7-dione [Colucci 2007]; 0.004654 mM for 3-(2-fluoro-4-nitrophenoxymethyl)-5-methoxy-1,2-dimethylindole-4,7-dione [Colucci 2007]; 0.009579 mM for 6-methoxy-1,2-dimethyl-3-(pyridin-2-yloxymethyl)indole-4,7-dione [Colucci 2007]; 0.000005 mM for 3,3'-methanediylbis(4,7-dihydroxy-2H-chromen-2-one) [Nolan 2007]; 0.000005 mM for dicoumarol (without bovine serum albumin) [Nolan 2007]; 0.000014 mM for 3,3'-(naphthalen-2-ylmethanediyl)bis(4-hydroxy-2H-chromen-2-one) [Nolan 2007]
IC50 in Homo sapiens: 0.0001 mM for 3,3'-[[4-(dimethylamino)phenyl]methanediyl]bis(4-hydroxy-2H-chromen-2-one) [Nolan 2007]; 0.00011 mM for 3-[[4-[bis(4-hydroxy-2-oxo-2H-chromen-3-yl)methyl]phenyl](4-hydroxy-2-oxo-4a,8a-dihydro-2H-chromen-3-yl)methyl]-4-hydroxy-2H-chromen-2-one [Nolan 2007]; 0.00015 mM for 3,3'-(9H-fluoren-3-ylmethanediyl)bis(4-hydroxy-2H-chromen-2-one) [Nolan 2007]; 0.0002 mM for 7-(4-hydroxy-2-oxo-2H-chromen-3-yl)-6H,7H-chromeno[4,3-b]chromen-6-one [Nolan 2007]; 0.00022 mM for 3,3'-[(4-methoxyphenyl)methanediyl]bis(4-hydroxy-2H-chromen-2-one) [Nolan 2007]; 0.00025 mM for 3-[[4-[bis(4-hydroxy-2-oxo-2H-chromen-3-yl)methyl]phenyl](4,7-dihydroxy-2-oxo-4a,8a-dihydro-2H-chromen-3-yl)methyl]-4,7-dihydroxy-2H-chromen-2-one [Nolan 2007]; 0.00025 mM for 7-(4-hydroxy-2-oxo-2H-chromen-3-yl)-6a,7-dihydro-4aH,6H,8H-pyrano[3,2-c:5,6-c']dichromene-6,8-dione [Nolan 2007]; 0.00035 mM for 3,3'-[[4-(1-methylethyl)phenyl]methanediyl]bis(4-hydroxy-2H-chromen-2-one) [Nolan 2007]; 0.00035 mM for 3,3'-([4-[(E)-2-phenylethenyl]phenyl]methanediyl)bis(4-hydroxy-2H-chromen-2-one) [Nolan 2007]; 0.00035 mM for 3,3'-methanediylbis(4,7-dihydroxy-2H-chromen-2-one) (in the presence of bovine serum albumin) [Nolan 2007]; 0.00038 mM for 3,3'-(quinolin-3-ylmethanediyl)bis(4-hydroxy-2H-chromen-2-one) [Nolan 2007]; 0.00045 mM for dicoumarol (in the presence of bovine serum albumin) [Nolan 2007]; 0.0005 mM for 3-[[3-[bis(4-hydroxy-2-oxo-2H-chromen-3-yl)methyl]phenyl](4-hydroxy-2-oxo-4a,8a-dihydro-2H-chromen-3-yl)methyl]-4-hydroxy-2H-chromen-2-one [Nolan 2007]; 0.00055 mM for 3,3'-(thiophen-2-ylmethanediyl)bis(4-hydroxy-2H-chromen-2-one) [Nolan 2007]; 0.0006 mM for 7-(4-hydroxy-2-oxo-2H-chromen-3-yl)-6a,7-dihydro-4aH,6H,8H-pyrano[3,2-c:5,6-c']dichromene-6,8-dione (in the presence of bovine serum albumin) [Nolan 2007]; 0.00065 mM for 3,3'-[(4-hydroxy-3-methoxyphenyl)methanediyl]bis(4-hydroxy-2H-chromen-2-one) [Nolan 2007]; 0.00065 mM for 7-(4-hydroxy-2-oxo-2H-chromen-3-yl)-6H,7H-chromeno[4,3-b]chromen-6-one (in the presence of bovine serum albumin) [Nolan 2007]; 0.00088 mM for 3,3'-(biphenyl-4-ylmethanediyl)bis(4-hydroxy-2H-chromen-2-one) [Nolan 2007]; 0.00125 mM for 3,3'-[[3,5-bis(benzyloxy)phenyl]methanediyl]bis(4-hydroxy-2H-chromen-2-one) [Nolan 2007]; 0.0013 mM for 3,3'-(furan-2-ylmethanediyl)bis(4-hydroxy-2H-chromen-2-one) [Nolan 2007]; 0.0017 mM for 4-[bis(4-hydroxy-2-oxo-2H-chromen-3-yl)methyl]benzoic acid [Nolan 2007]; 0.0022 mM for 3,3'-[(4-chlorophenyl)methanediyl]bis(4-hydroxy-2H-chromen-2-one) [Nolan 2007]
IC50 in Homo sapiens: 0.0023 mM for 3,3'-[(4-hydroxyphenyl)methanediyl]bis(4-hydroxy-2H-chromen-2-one) [Nolan 2007]; 0.0029 mM for 3,3'-[[4-(1-methylethyl)phenyl]methanediyl]bis(4-hydroxy-2H-chromen-2-one) (in the presence of bovine serum albumin) [Nolan 2007]; 0.00325 mM for 4-amino-2H-chromen-2-one [Nolan 2007]; 0.0042 mM for 3,3'-(phenylmethanediyl)bis(4-hydroxy-2H-chromen-2-one) [Nolan 2007]; 0.005 mM for 3,3'-[[4-(dimethylamino)phenyl]methanediyl]bis(4-hydroxy-2H-chromen-2-one) (in the presence of bovine serum albumin) [Nolan 2007]; 0.0059 mM for 3,3'-(furan-2-ylmethanediyl)bis(4-hydroxy-2H-chromen-2-one) (in the presence of bovine serum albumin) [Nolan 2007]; 0.0075 mM for 3,3'-(phenylmethanediyl)bis(4,7-dihydroxy-2H-chromen-2-one) [Nolan 2007]; 0.008 mM for 3,3'-(pyridin-2-ylmethanediyl)bis(4,7-dihydroxy-2H-chromen-2-one) [Nolan 2007]; 0.0085 mM for 3,3'-(naphthalen-2-ylmethanediyl)bis(4-hydroxy-2H-chromen-2-one) (in the presence of bovine serum albumin) [Nolan 2007]; 0.0087 mM for 3,3'-[(4-methoxyphenyl)methanediyl]bis(4-hydroxy-2H-chromen-2-one) (in the presence of bovine serum albumin) [Nolan 2007]; 0.01 mM for 3,3'-(thiophen-2-ylmethanediyl)bis(4-hydroxy-2H-chromen-2-one) (in the presence of bovine serum albumin) [Nolan 2007]; 0.01 mM for 3,3'-[(4-hydroxy-3-methoxyphenyl)methanediyl]bis(4-hydroxy-2H-chromen-2-one) (in the presence of bovine serum albumin) [Nolan 2007]; 0.013 mM for 4-amino-2H-chromen-2-one (in the presence of bovine serum albumin) [Nolan 2007]; 0.018 mM for 3,3'-(quinolin-3-ylmethanediyl)bis(4-hydroxy-2H-chromen-2-one) (in the presence of bovine serum albumin) [Nolan 2007]; 0.02 mM for 3-[[4-[bis(4-hydroxy-2-oxo-2H-chromen-3-yl)methyl]phenyl](4-hydroxy-2-oxo-4a,8a-dihydro-2H-chromen-3-yl)methyl]-4-hydroxy-2H-chromen-2-one (in the presence of bovine serum albumin) [Nolan 2007]; 0.021 mM for 3,3'-(phenylmethanediyl)bis(4-hydroxy-2H-chromen-2-one) (in the presence of bovine serum albumin) [Nolan 2007]; 0.021 mM for 4-[bis(4-hydroxy-2-oxo-2H-chromen-3-yl)methyl]benzoic acid (in the presence of bovine serum albumin) [Nolan 2007]; 0.0225 mM for 3-[[3-[bis(4-hydroxy-2-oxo-2H-chromen-3-yl)methyl]phenyl](4-hydroxy-2-oxo-4a,8a-dihydro-2H-chromen-3-yl)methyl]-4-hydroxy-2H-chromen-2-one (in the presence of bovine serum albumin) [Nolan 2007]; 0.024 mM for 3,3'-(pyridin-2-ylmethanediyl)bis(4,7-dihydroxy-2H-chromen-2-one) (in the presence of bovine serum albumin) [Nolan 2007]; 0.028 mM for 3,3'-[(4-chlorophenyl)methanediyl]bis(4-hydroxy-2H-chromen-2-one) (in the presence of bovine serum albumin) [Nolan 2007]
IC50 in Homo sapiens: 0.035 mM for 3,3'-[(4-hydroxyphenyl)methanediyl]bis(4-hydroxy-2H-chromen-2-one) (in the presence of bovine serum albumin) [Nolan 2007]; 0.041 mM for 3,3'-(9H-fluoren-3-ylmethanediyl)bis(4-hydroxy-2H-chromen-2-one) (in the presence of bovine serum albumin) [Nolan 2007]; 0.0445 mM for 3,3'-(biphenyl-4-ylmethanediyl)bis(4-hydroxy-2H-chromen-2-one) (in the presence of bovine serum albumin) [Nolan 2007]; 0.05 mM for 3,3'-[[3,5-bis(benzyloxy)phenyl]methanediyl]bis(4-hydroxy-2H-chromen-2-one) (in the presence of bovine serum albumin) [Nolan 2007]; 0.055 mM for 3-[[4-[bis(4-hydroxy-2-oxo-2H-chromen-3-yl)methyl]phenyl](4,7-dihydroxy-2-oxo-4a,8a-dihydro-2H-chromen-3-yl)methyl]-4,7-dihydroxy-2H-chromen-2-one (in the presence of bovine serum albumin) [Nolan 2007]; 0.06 mM for 3,3'-([4-[(E)-2-phenylethenyl]phenyl]methanediyl)bis(4-hydroxy-2H-chromen-2-one) (in the presence of bovine serum albumin) [Nolan 2007]; 0.082 mM for 3,3'-(phenylmethanediyl)bis(4,7-dihydroxy-2H-chromen-2-one) (in the presence of bovine serum albumin) [Nolan 2007]; 0.00000041 mM for 3,3'-methanediylbis(4-hydroxy-6,7-dimethyl-2H-chromen-2-one) (without bovine serum albumin, at pH 7.5, 25°C) [Nolan 2010]; 0.00000042 mM for 3,3'-methanediylbis(4-hydroxy-7,8-dimethyl-2H-chromen-2-one) (without bovine serum albumin, at pH 7.5, 25°C) [Nolan 2010]; 0.0000022 mM for 4-hydroxy-3-(naphthalen-2-yl)cyclohepta[h]chromen-2(7H)-one (without bovine serum albumin, at pH 7.5, 25°C) [Nolan 2010]; 0.0000025 mM for 4-hydroxy-6,7-dimethyl-3-(naphthalen-2-yl)-2H-chromen-2-one (without bovine serum albumin, at pH 7.5, 25°C) [Nolan 2010]; 0.0000026 mM for 3,3'-methanediylbis(4-hydroxy-2H-chromen-2-one) (without bovine serum albumin, at pH 7.5, 25°C) [Nolan 2010]; 0.0000028 mM for 3,3'-methanediylbis(4-hydroxy-5-methoxy-2H-chromen-2-one) (without bovine serum albumin, at pH 7.5, 25°C) [Nolan 2010]; 0.000006 mM for 3,3'-methanediylbis(4-hydroxy-7-methoxy-2H-chromen-2-one) (without bovine serum albumin, at pH 7.5, 25°C) [Nolan 2010]; 0.0000063 mM for 4-hydroxy-3-(naphthalen-1-yl)cyclohepta[h]chromen-2(7H)-one (without bovine serum albumin, at pH 7.5, 25°C) [Nolan 2010]; 0.0000077 mM for 4-hydroxy-6,7-dimethyl-3-(naphthalen-1-yl)-2H-chromen-2-one (without bovine serum albumin, at pH 7.5, 25°C) [Nolan 2010]; 0.0000099 mM for 3-(3,4-dimethylbenzyl)-4-hydroxy-6,7-dimethyl-2H-chromen-2-one (without bovine serum albumin, at pH 7.5, 25°C) [Nolan 2010]; 0.000011 mM for 3,3'-methanediylbis(4-hydroxy-6-methoxy-2H-chromen-2-one) (without bovine serum albumin, at pH 7.5, 25°C) [Nolan 2010]
IC50 in Homo sapiens: 0.000035 mM for 4-hydroxy-3-phenylcyclohepta[h]chromen-2(7H)-one (without bovine serum albumin, at pH 7.5, 25°C) [Nolan 2010]; 0.000038 mM for 3,3'-methanediylbis(4-hydroxy-5-methoxy-2H-chromen-2-one) (with 0.14% (v/v) bovine serum albumin, at pH 7.5, 25°C) [Nolan 2010]; 0.000039 mM for 4-hydroxy-6,7-dimethyl-3-phenyl-2H-chromen-2-one (without bovine serum albumin, at pH 7.5, 25°C) [Nolan 2010]; 0.000062 mM for 3,3'-methanediylbis(4-hydroxy-6,7-dimethoxy-2H-chromen-2-one) (without bovine serum albumin, at pH 7.5, 25°C) [Nolan 2010]; 0.000149 mM for 3,3'-methanediylbis(4-hydroxy-7,8-dimethyl-2H-chromen-2-one) (with 0.14% (v/v) bovine serum albumin, at pH 7.5, 25°C) [Nolan 2010]; 0.000167 mM for 4-hydroxy-6,7-dimethyl-3-(naphthalen-2-yl)-2H-chromen-2-one (with 0.14% (v/v) bovine serum albumin, at pH 7.5, 25°C) [Nolan 2010]; 0.000192 mM for 3-(3,4-dimethylbenzyl)-4-hydroxy-6,7-dimethyl-2H-chromen-2-one (with 0.14% (v/v) bovine serum albumin, at pH 7.5, 25°C) [Nolan 2010]; 0.000225 mM for 4-hydroxy-3-(naphthalen-2-yl)cyclohepta[h]chromen-2(7H)-one (with 0.14% (v/v) bovine serum albumin, at pH 7.5, 25°C) [Nolan 2010]; 0.000233 mM for 3,3'-methanediylbis(4-hydroxy-6,7-dimethyl-2H-chromen-2-one) (with 0.14% (v/v) bovine serum albumin, at pH 7.5, 25°C) [Nolan 2010]; 0.000404 mM for 3,3'-methanediylbis(4-hydroxy-2H-chromen-2-one) (with 0.14% (v/v) bovine serum albumin, at pH 7.5, 25°C) [Nolan 2010]; 0.00045 mM for 4-hydroxy-3-(naphthalen-1-yl)cyclohepta[h]chromen-2(7H)-one (with 0.14% (v/v) bovine serum albumin, at pH 7.5, 25°C) [Nolan 2010]; 0.00066 mM for 4-hydroxy-6,7-dimethyl-3-phenyl-2H-chromen-2-one (with 0.14% (v/v) bovine serum albumin, at pH 7.5, 25°C) [Nolan 2010]; 0.00079 mM for 3,3'-methanediylbis(4-hydroxy-7-methoxy-2H-chromen-2-one) (with 0.14% (v/v) bovine serum albumin, at pH 7.5, 25°C) [Nolan 2010]; 0.00088 mM for 4-hydroxy-3-phenylcyclohepta[h]chromen-2(7H)-one (with 0.14% (v/v) bovine serum albumin, at pH 7.5, 25°C) [Nolan 2010]; 0.001095 mM for 4-hydroxy-6,7-dimethyl-3-(naphthalen-1-yl)-2H-chromen-2-one (with 0.14% (v/v) bovine serum albumin, at pH 7.5, 25°C) [Nolan 2010]; 0.001497 mM for 3,3'-methanediylbis(4-hydroxy-6,7-dimethoxy-2H-chromen-2-one) (with 0.14% (v/v) bovine serum albumin, at pH 7.5, 25°C) [Nolan 2010]; 0.0033 mM for 3,3'-methanediylbis(4-hydroxy-6-methoxy-2H-chromen-2-one) (with 0.14% (v/v) bovine serum albumin, at pH 7.5, 25°C) [Nolan 2010]; 0.00000018 mM for 3,3'-methanediylbis(4-hydroxy-2H-benzo[h]chromen-2-one) (with 0.002 mM bovine serum albumin, in 50 mM phosphate buffer, at pH 7.5 and 25°C) [Nolan 2009]
IC50 in Homo sapiens: 0.00000041 mM for 3,3'-methanediylbis(4-hydroxy-6,7-dimethyl-2H-chromen-2-one) (without bovine serum albumin, in 50 mM phosphate buffer, at pH 7.5 and 25°C) [Nolan 2009]; 0.00000042 mM for 3,3'-methanediylbis(4-hydroxy-7,8-dimethyl-2H-chromen-2-one) (without bovine serum albumin, in 50 mM phosphate buffer, at pH 7.5 and 25°C) [Nolan 2009]; 0.0000022 mM for 4-hydroxy-3-(2-naphthylmethyl)-2H-benzo[h]chromen-2-one (without bovine serum albumin, in 50 mM phosphate buffer, at pH 7.5 and 25°C) [Nolan 2009]; 0.0000025 mM for 4-hydroxy-6,7-dimethyl-3-(2-naphthylmethyl)-2H-chromen-2-one (without bovine serum albumin, in 50 mM phosphate buffer, at pH 7.5 and 25°C) [Nolan 2009]; 0.0000026 mM for dicoumarol (without bovine serum albumin, in 50 mM phosphate buffer, at pH 7.5 and 25°C) [Nolan 2009]; 0.0000028 mM for 3,3'-methanediylbis(4-hydroxy-5-methoxy-2H-chromen-2-one) (without bovine serum albumin, in 50 mM phosphate buffer, at pH 7.5 and 25°C) [Nolan 2009]; 0.0000038 mM for 3,3'-methanediylbis(4-hydroxy-7-fluoro-2H-chromen-2-one) (without bovine serum albumin, in 50 mM phosphate buffer, at pH 7.5 and 25°C) [Nolan 2009]; 0.0000045 mM for 3,3'-methanediylbis(4-hydroxy-6-fluoro-2H-chromen-2-one) (without bovine serum albumin, in 50 mM phosphate buffer, at pH 7.5 and 25°C) [Nolan 2009]; 0.0000049 mM for 3,3'-methanediylbis(4-hydroxy-6,8-dibromo-2H-chromen-2-one) (without bovine serum albumin, in 50 mM phosphate buffer, at pH 7.5 and 25°C) [Nolan 2009]; 0.000006 mM for 3,3'-methanediylbis(4-hydroxy-7-methoxy-2H-chromen-2-one) (without bovine serum albumin, in 50 mM phosphate buffer, at pH 7.5 and 25°C) [Nolan 2009]; 0.000006 mM for 1-hydroxy-2-(2-naphthylmethyl)-3H-benzo[f]chromen-3-one (without bovine serum albumin, in 50 mM phosphate buffer, at pH 7.5 and 25°C) [Nolan 2009]; 0.0000063 mM for 4-hydroxy-3-(1-naphthylmethyl)-2H-benzo[h]chromen-2-one (without bovine serum albumin, in 50 mM phosphate buffer, at pH 7.5 and 25°C) [Nolan 2009]; 0.0000063 mM for 1-hydroxy-2-(1-naphthylmethyl)-3H-benzo[f]chromen-3-one (without bovine serum albumin, in 50 mM phosphate buffer, at pH 7.5 and 25°C) [Nolan 2009]; 0.0000077 mM for 4-hydroxy-6,7-dimethyl-3-(1-naphthylmethyl)-2H-chromen-2-one (without bovine serum albumin, in 50 mM phosphate buffer, at pH 7.5 and 25°C) [Nolan 2009]; 0.000009 mM for 3,3'-methanediylbis(4-hydroxy-6-chloro-2H-chromen-2-one) (without bovine serum albumin, in 50 mM phosphate buffer, at pH 7.5 and 25°C) [Nolan 2009]; 0.0000099 mM for 3-(3,4-dimethylbenzyl)-4-hydroxy-6,7-dimethyl-2H-chromen-2-one (without bovine serum albumin, in 50 mM phosphate buffer, at pH 7.5 and 25°C) [Nolan 2009]
IC50 in Homo sapiens: 0.000011 mM for 3,3'-methanediylbis(4-hydroxy-6-methoxy-2H-chromen-2-one) (without bovine serum albumin, in 50 mM phosphate buffer, at pH 7.5 and 25°C) [Nolan 2009]; 0.000014 mM for 3,3'-methylenebis(4-hydroxy-6-methyl-2H-chromen-2-one) (without bovine serum albumin, in 50 mM phosphate buffer, at pH 7.5 and 25°C) [Nolan 2009]; 0.000014 mM for 4-hydroxy-3-(2-naphthylmethyl)-2H-chromen-2-one (without bovine serum albumin, in 50 mM phosphate buffer, at pH 7.5 and 25°C) [Nolan 2009]; 0.000015 mM for 2-benzyl-1-hydroxy-3H-benzo[f]chromen-3-one (without bovine serum albumin, in 50 mM phosphate buffer, at pH 7.5 and 25°C) [Nolan 2009]; 0.000024 mM for 4-hydroxy-3-(1-naphthylmethyl)-2H-chromen-2-one (without bovine serum albumin, in 50 mM phosphate buffer, at pH 7.5 and 25°C) [Nolan 2009]; 0.000031 mM for 3-(3,4-dimethylbenzyl)-4-hydroxy-2H-chromen-2-one (without bovine serum albumin, in 50 mM phosphate buffer, at pH 7.5 and 25°C) [Nolan 2009]; 0.000035 mM for 3-benzyl-4-hydroxy-2H-benzo[h]chromen-2-one (without bovine serum albumin, in 50 mM phosphate buffer, at pH 7.5 and 25°C) [Nolan 2009]; 0.000038 mM for 3,3'-methanediylbis(4-hydroxy-5-methoxy-2H-chromen-2-one) (with 0.002 mM bovine serum albumin, in 50 mM phosphate buffer, at pH 7.5 and 25°C) [Nolan 2009]; 0.000039 mM for 3-benzyl-4-hydroxy-6,7-dimethyl-2H-chromen-2-one (without bovine serum albumin, in 50 mM phosphate buffer, at pH 7.5 and 25°C) [Nolan 2009]; 0.000062 mM for 3,3'-methanediylbis(4-hydroxy-6,7-dimethoxy-2H-chromen-2-one) (without bovine serum albumin, in 50 mM phosphate buffer, at pH 7.5 and 25°C) [Nolan 2009]; 0.000096 mM for 3,3'-methanediylbis(4-hydroxy-7,8-dimethyl-2H-chromen-2-one) (with 0.002 mM bovine serum albumin, in 50 mM phosphate buffer, at pH 7.5 and 25°C) [Nolan 2009]; 0.000144 mM for 3-benzyl-4-hydroxy-2H-chromen-2-one (without bovine serum albumin, in 50 mM phosphate buffer, at pH 7.5 and 25°C) [Nolan 2009]; 0.000167 mM for 4-hydroxy-6,7-dimethyl-3-(2-naphthylmethyl)-2H-chromen-2-one (with 0.002 mM bovine serum albumin, in 50 mM phosphate buffer, at pH 7.5 and 25°C) [Nolan 2009]; 0.000192 mM for 3-(3,4-dimethylbenzyl)-4-hydroxy-6,7-dimethyl-2H-chromen-2-one (with 0.002 mM bovine serum albumin, in 50 mM phosphate buffer, at pH 7.5 and 25°C) [Nolan 2009]; 0.000233 mM for 3,3'-methanediylbis(4-hydroxy-6,7-dimethyl-2H-chromen-2-one) (with 0.002 mM bovine serum albumin, in 50 mM phosphate buffer, at pH 7.5 and 25°C) [Nolan 2009]; 0.000255 mM for 4-hydroxy-3-(2-naphthylmethyl)-2H-benzo[h]chromen-2-one (with 0.002 mM bovine serum albumin, in 50 mM phosphate buffer, at pH 7.5 and 25°C) [Nolan 2009]
IC50 in Homo sapiens: 0.00037 mM for 3,3'-methanediylbis(4-hydroxy-2H-benzo[h]chromen-2-one) (with 0.002 mM bovine serum albumin, in 50 mM phosphate buffer, at pH 7.5 and 25°C) [Nolan 2009]; 0.000404 mM for dicoumarol (with 0.002 mM bovine serum albumin, in 50 mM phosphate buffer, at pH 7.5 and 25°C) [Nolan 2009]; 0.00045 mM for 4-hydroxy-3-(1-naphthylmethyl)-2H-benzo[h]chromen-2-one (with 0.002 mM bovine serum albumin, in 50 mM phosphate buffer, at pH 7.5 and 25°C) [Nolan 2009]; 0.000465 mM for 2-benzyl-1-hydroxy-3H-benzo[f]chromen-3-one (with 0.002 mM bovine serum albumin, in 50 mM phosphate buffer, at pH 7.5 and 25°C) [Nolan 2009]; 0.00058 mM for 3,3'-butane-1,1-diylbis(4-hydroxy-2H-chromen-2-one) (without bovine serum albumin, in 50 mM phosphate buffer, at pH 7.5 and 25°C) [Nolan 2009]; 0.00061 mM for 1-hydroxy-2-(1-naphthylmethyl)-3H-benzo[f]chromen-3-one (with 0.002 mM bovine serum albumin, in 50 mM phosphate buffer, at pH 7.5 and 25°C) [Nolan 2009]; 0.00066 mM for 3-benzyl-4-hydroxy-6,7-dimethyl-2H-chromen-2-one (with 0.002 mM bovine serum albumin, in 50 mM phosphate buffer, at pH 7.5 and 25°C) [Nolan 2009]; 0.00079 mM for 3,3'-methanediylbis(4-hydroxy-7-methoxy-2H-chromen-2-one) (with 0.002 mM bovine serum albumin, in 50 mM phosphate buffer, at pH 7.5 and 25°C) [Nolan 2009]; 0.00088 mM for 3-benzyl-4-hydroxy-2H-benzo[h]chromen-2-one (with 0.002 mM bovine serum albumin, in 50 mM phosphate buffer, at pH 7.5 and 25°C) [Nolan 2009]; 0.001095 mM for 4-hydroxy-6,7-dimethyl-3-(1-naphthylmethyl)-2H-chromen-2-one (with 0.002 mM bovine serum albumin, in 50 mM phosphate buffer, at pH 7.5 and 25°C) [Nolan 2009]; 0.00115 mM for 3,3'-methanediylbis(4-hydroxy-7-fluoro-2H-chromen-2-one) (with 0.002 mM bovine serum albumin, in 50 mM phosphate buffer, at pH 7.5 and 25°C) [Nolan 2009]; 0.001221 mM for ethyl bis(4-hydroxy-2-oxo-2H-chromen-3-yl)acetate (without bovine serum albumin, in 50 mM phosphate buffer, at pH 7.5 and 25°C) [Nolan 2009]; 0.001452 mM for 4-hydroxy-3-(2-naphthylmethyl)-2H-chromen-2-one (with 0.002 mM bovine serum albumin, in 50 mM phosphate buffer, at pH 7.5 and 25°C) [Nolan 2009]; 0.001497 mM for 3,3'-methanediylbis(4-hydroxy-6,7-dimethoxy-2H-chromen-2-one) (with 0.002 mM bovine serum albumin, in 50 mM phosphate buffer, at pH 7.5 and 25°C) [Nolan 2009]; 0.001522 mM for 4-hydroxy-3-(1-naphthylmethyl)-2H-chromen-2-one (with 0.002 mM bovine serum albumin, in 50 mM phosphate buffer, at pH 7.5 and 25°C) [Nolan 2009]; 0.0016 mM for 3,3'-methanediylbis(4-hydroxy-6-fluoro-2H-chromen-2-one) (with 0.002 mM bovine serum albumin, in 50 mM phosphate buffer, at pH 7.5 and 25°C) [Nolan 2009]
IC50 in Homo sapiens: 0.0016 mM for 3-(3,4-dimethylbenzyl)-4-hydroxy-2H-chromen-2-one (with 0.002 mM bovine serum albumin, in 50 mM phosphate buffer, at pH 7.5 and 25°C) [Nolan 2009]; 0.002366 mM for 1-hydroxy-2-(2-naphthylmethyl)-3H-benzo[f]chromen-3-one (with 0.002 mM bovine serum albumin, in 50 mM phosphate buffer, at pH 7.5 and 25°C) [Nolan 2009]; 0.0032 mM for 3-benzyl-4-hydroxy-2H-chromen-2-one (with 0.002 mM bovine serum albumin, in 50 mM phosphate buffer, at pH 7.5 and 25°C) [Nolan 2009]; 0.0033 mM for 3,3'-methanediylbis(4-hydroxy-6-methoxy-2H-chromen-2-one) (with 0.002 mM bovine serum albumin, in 50 mM phosphate buffer, at pH 7.5 and 25°C) [Nolan 2009]; 0.005322 mM for 3,3'-butane-1,1-diylbis(4-hydroxy-2H-chromen-2-one) (with 0.002 mM bovine serum albumin, in 50 mM phosphate buffer, at pH 7.5 and 25°C) [Nolan 2009]; 0.0055 mM for 3,3'-methylenebis(4-hydroxy-6-methyl-2H-chromen-2-one) (with 0.002 mM bovine serum albumin, in 50 mM phosphate buffer, at pH 7.5 and 25°C) [Nolan 2009]; 0.00625 mM for 3,3'-methanediylbis(4-hydroxy-6-chloro-2H-chromen-2-one) (with 0.002 mM bovine serum albumin, in 50 mM phosphate buffer, at pH 7.5 and 25°C) [Nolan 2009]; 0.02233 mM for ethyl bis(4-hydroxy-2-oxo-2H-chromen-3-yl)acetate (with 0.002 mM bovine serum albumin, in 50 mM phosphate buffer, at pH 7.5 and 25°C) [Nolan 2009]; 0.063 mM for 3,3'-methanediylbis(4-hydroxy-6,8-dibromo-2H-chromen-2-one) (with 0.002 mM bovine serum albumin, in 50 mM phosphate buffer, at pH 7.5 and 25°C) [Nolan 2009]; 0.000015 mM for 3,4,5,4'-tetramethoxy-cis-stilbene (pH not specified in the publication, 37°C, MCF-7 cells) [Zhang 2011]; 0.00002 mM for 3,4,5,4'-tetramethoxy-cis-stilbene (pH not specified in the publication, 37°C, HCT-116 cells) [Zhang 2011]; 0.00002 mM for 3,4,5,4'-tetramethoxy-cis-stilbene (pH not specified in the publication, 37°C, IMR-90 cells) [Zhang 2011]; 0.00012 mM for 3,5,4'-trimethoxy-cis-stilbene (pH not specified in the publication, 37°C, MCF-7 cells) [Zhang 2011]; 0.00016 mM for 3,4,5,4'-tetramethoxy-trans-stilbene (pH not specified in the publication, 37°C, IMR-90 cells) [Zhang 2011]; 0.00022 mM for 3,5,4'-trimethoxy-cis-stilbene (pH not specified in the publication, 37°C, HCT-116 cells) [Zhang 2011]; 0.00022 mM for 3,4,5,4'-tetramethoxy-trans-stilbene (pH not specified in the publication, 37°C, MCF-7 cells) [Zhang 2011]; 0.00023 mM for 3,5,4'-trimethoxy-cis-stilbene (pH not specified in the publication, 37°C, IMR-90 cells) [Zhang 2011]; 0.00053 mM for 3,4,5,4'-tetramethoxy-trans-stilbene (pH not specified in the publication, 37°C, HCT-116 cells) [Zhang 2011]
IC50 in Homo sapiens: 0.0011 mM for 3,5,4'-trimethoxy-trans-stilbene (pH not specified in the publication, 37°C, MCF-7 cells) [Zhang 2011]; 0.0021 mM for 3,5,4'-trimethoxy-trans-stilbene (pH not specified in the publication, 37°C, IMR-90 cells) [Zhang 2011]; 0.0023 mM for 2,4,4'-trimethoxy-cis-stilbene (pH not specified in the publication, 37°C, HCT-116 cells) [Zhang 2011]; 0.0023 mM for 3,4,4'-trimethoxy-cis-stilbene (pH not specified in the publication, 37°C, HCT-116 cells) [Zhang 2011]; 0.0024 mM for 3,4,4'-trimethoxy-cis-stilbene (pH not specified in the publication, 37°C, MCF-7 cells) [Zhang 2011]; 0.0025 mM for 2,4,4'-trimethoxy-cis-stilbene (pH not specified in the publication, 37°C, MCF-7 cells) [Zhang 2011]; 0.0034 mM for 3-hydroxy-4,4'-dimethoxy-cis-stilbene (pH not specified in the publication, 37°C, HCT-116 cells) [Zhang 2011]; 0.0042 mM for 3-hydroxy-4,4'-dimethoxy-cis-stilbene (pH not specified in the publication, 37°C, MCF-7 cells) [Zhang 2011]; 0.0044 mM for 3,4'-dimethoxy-cis-stilbene (pH not specified in the publication, 37°C, MCF-7 cells) [Zhang 2011]; 0.0051 mM for 3,4'-dimethoxy-cis-stilbene (pH not specified in the publication, 37°C, HCT-116 cells) [Zhang 2011]; 0.0051 mM for 2,4'-dimethoxy-cis-stilbene (pH not specified in the publication, 37°C, MCF-7 cells) [Zhang 2011]; 0.0056 mM for 2,4,4'-trimethoxy-cis-stilbene (pH not specified in the publication, 37°C, IMR-90 cells) [Zhang 2011]; 0.0057 mM for 3,5,4'-trimethoxy-trans-stilbene (pH not specified in the publication, 37°C, HCT-116 cells) [Zhang 2011]; 0.0059 mM for 2,4'-dimethoxy-cis-stilbene (pH not specified in the publication, 37°C, HCT-116 cells) [Zhang 2011]; 0.006 mM for 3-hydroxy-4,4'-dimethoxy-cis-stilbene (pH not specified in the publication, 37°C, IMR-90 cells) [Zhang 2011]; 0.007 mM for 3,4,4'-trimethoxy-cis-stilbene (pH not specified in the publication, 37°C, IMR-90 cells) [Zhang 2011]; 0.0095 mM for 3,4'-dimethoxy-cis-stilbene (pH not specified in the publication, 37°C, IMR-90 cells) [Zhang 2011]; 0.0104 mM for 2,4'-dimethoxy-cis-stilbene (pH not specified in the publication, 37°C, IMR-90 cells) [Zhang 2011]
KM in Homo sapiens: 0.002 mM for menadione [Chen 1994]; 0.24 mM for NADPH [Chen 1994]; 0.29 mM for NADH [Chen 1994]; 0.025 mM for 5-(1-aziridinyl)-3-(hydroxymethyl)-2-(3-hydroxy-1-propenyl)-1-methyl-1H-indole-4,7-dione [Chen 1995a]; 0.1 mM for NADH [Chen 1995a]; 1.37 mM for 5-(aziridin-1-yl)-4-hydroxylamino-2-benzamide [Chen 1995a]; 0.0023 mM for menadione (recombinant NAD(P)H:quinone acceptor oxidoreductase 2) [Wu 1997]; 0.0027 mM for menadione (recombinant NAD(P)H:quinone acceptor oxidoreductase 1) [Wu 1997]; 0.0047 mM for Methyl red (recombinant NAD(P)H:quinone acceptor oxidoreductase 2) [Wu 1997]; 0.007 mM for oxidized 2,6-dichloroindophenol (recombinant NAD(P)H:quinone acceptor oxidoreductase 2) [Wu 1997]; 0.012 mM for oxidized 3-(4,5-dimethylthiazol-2-yl)-2,5-diphenyltetrazolium (recombinant NAD(P)H:quinone acceptor oxidoreductase 2) [Wu 1997]; 0.018 mM for oxidized 2,6-dichloroindophenol (recombinant NAD(P)H:quinone acceptor oxidoreductase 1) [Wu 1997]; 0.028 mM for reduced dihydronicotinamide riboside (recombinant NAD(P)H:quinone acceptor oxidoreductase 2) [Wu 1997]; 0.028 mM for Methyl red (recombinant NAD(P)H:quinone acceptor oxidoreductase 1) [Wu 1997]; 0.07 mM for reduced dihydronicotinamide riboside (recombinant NAD(P)H:quinone acceptor oxidoreductase 1) [Wu 1997]; 0.26 mM for 5-(aziridin-1-yl)-2,4-dinitrobenzamide (recombinant NAD(P)H:quinone acceptor oxidoreductase 2) [Wu 1997]; 1.37 mM for 5-(aziridin-1-yl)-2,4-dinitrobenzamide (recombinant NAD(P)H:quinone acceptor oxidoreductase 2) [Wu 1997]; Michaelis-Menten kinetics and first-order rate constants with NADH and quinone substrates, overview [Mendoza 2012]; 0.0106 mM for menadione (mutant R139W, pH 7.0,25°C) [Lienhart 2017]; 0.0116 mM for menadione (wild-type, pH 7.0,25°C) [Lienhart 2017]; 3.22 mM for NADH (wild-type, pH 7.0,25°C) [Lienhart 2017]; 3.31 mM for NADH (mutant R139W, pH 7.0,25°C) [Lienhart 2017]
kcat in Homo sapiens: 0.01 s-1 for 5-(aziridin-1-yl)-2,4-dinitrobenzamide (recombinant NAD(P)H:quinone acceptor oxidoreductase 2) [Wu 1997]; 0.333 s-1 for Methyl red (recombinant NAD(P)H:quinone acceptor oxidoreductase 1) [Wu 1997]; 3.83 s-1 for Methyl red (recombinant NAD(P)H:quinone acceptor oxidoreductase 2) [Wu 1997]; 6 s-1 for 5-(aziridin-1-yl)-2,4-dinitrobenzamide (recombinant NAD(P)H:quinone acceptor oxidoreductase 2) [Wu 1997]; 11 s-1 for oxidized 3-(4,5-dimethylthiazol-2-yl)-2,5-diphenyltetrazolium (recombinant NAD(P)H:quinone acceptor oxidoreductase 2) [Wu 1997]; 38.3 s-1 for menadione (recombinant NAD(P)H:quinone acceptor oxidoreductase 2) [Wu 1997]; 43.3 s-1 for reduced dihydronicotinamide riboside (recombinant NAD(P)H:quinone acceptor oxidoreductase 2) [Wu 1997]; 46.7 s-1 for oxidized 2,6-dichlorophenolindophenol (recombinant NAD(P)H:quinone acceptor oxidoreductase 2) [Wu 1997]; 517 s-1 for reduced dihydronicotinamide riboside (recombinant NAD(P)H:quinone acceptor oxidoreductase 1) [Wu 1997]; 550 s-1 for menadione (recombinant NAD(P)H:quinone acceptor oxidoreductase 1) [Wu 1997]; 600 s-1 for oxidized 2,6-dichlorophenolindophenol (recombinant NAD(P)H:quinone acceptor oxidoreductase 1) [Wu 1997]; 1580 s-1 for NADH (mutant R139W, pH 7.0,25°C) [Lienhart 2017]; 1590 s-1 for NADH (wild-type, pH 7.0,25°C) [Lienhart 2017]; 1730 s-1 for menadione (mutant R139W, pH 7.0,25°C) [Lienhart 2017]; 1830 s-1 for menadione (wild-type, pH 7.0,25°C) [Lienhart 2017]
kcat/KM in Homo sapiens: 1900 mM-1 s-1 for 2,3,3-trimethyl-2,3-dihydronaphtho[1,2-b]furan-4,5-dione (pH not specified in the publication, temperature not specified in the publication) [Bian 2015]; 2400 mM-1 s-1 for 9-methoxy-2,3,3-trimethyl-2,3-dihydronaphtho[1,2-b]furan-4,5-dione (pH not specified in the publication, temperature not specified in the publication) [Bian 2015]; 3100 mM-1 s-1 for 8-methoxy-2,3,3-trimethyl-2,3-dihydronaphtho[1,2-b]furan-4,5-dione (pH not specified in the publication, temperature not specified in the publication) [Bian 2015]; 478 mM-1 s-1 for NADH (mutant R139W, pH 7.0,25°C) [Lienhart 2017]; 494 mM-1 s-1 for NADH (wild-type, pH 7.0,25°C) [Lienhart 2017]; 158000 mM-1 s-1 for menadione (wild-type, pH 7.0,25°C) [Lienhart 2017]; 162000 mM-1 s-1 for menadione (mutant R139W, pH 7.0,25°C) [Lienhart 2017]

References:
[Chen 1994] Chen, S.; Clarke, P.E.; Martino, P.A.; Deng, P.S.K.; Yeh, C.H.; Lee, T.D.; Prochaska, H.J.; Talalay, P. Mouse liver NAD(P)H:quinone acceptor oxidoreductase: protein sequence analysis by tandem mass spectrometry, cDNA cloning, expression in Escherichia coli, and enzyme activity analysis (1994), Protein Sci., 3, 1296-1304.
[Chen 1995a] Chen, S.; Knox, R.; Lewis, A.D.; Friedlos, F.; Workman, P.; Deng, P.S.K.; Fung, M.; Ebenstein, D.; Wu, K.; Tsai, T.M. Catalytic properties of NAD(P)H:quinone acceptor oxidoreductase: study involving mouse, rat, human, and mouse-rat chimeric enzymes (1995), Mol. Pharmacol., 47, 934-939.
[Wu 1997] Wu, K.; Knox, R.; Sun, X.Z.; Joseph, P.; Jaiswal, A.K.; Zhang, D.; Deng, P.S.K.; Chen, S. Catalytic properties of NAD(P)H:quinone oxidoreductase-2 (NQO2), a dihydronicotinamide riboside dependent oxidoreductase (1997), Arch. Biochem. Biophys., 347, 221-228.
[Phillips 1999] Phillips, R.M. Inhibition of DT-diaphorase (NAD(P)H:quinone oxidoreductase, EC 1.6.99.2) by 5,6-dimethylxanthenone-4-acetic acid (DMXAA) and flavone-8-acetic acid (FAA): implications for bioreductive drug development (1999), Biochem. Pharmacol., 58, 303-310.
[Winski 2001] Winski, S.L.; Faig, M.; Bianchet, M.A.; Siegel, D.; Swann, E.; Fung, K.; Duncan, M.W.; Moody, C.J.; Amzel, L.M.; Ross, D. Characterization of a mechanism-based inhibitor of NAD(P)H:quinone oxidoreductase 1 by biochemical, X-ray crystallographic, and mass spectrometric approaches (2001), Biochemistry, 40, 15135-15142.
[Gustafson 2003] Gustafson, D.L.; Siegel, D.; Rastatter, J.C.; Merz, A.L.; Parpal, J.C.; Kepa, J.K.; Ross, D.; Long, M.E. Kinetics of NAD(P)H:quinone oxidoreductase I (NQO1) inhibition by mitomycin C in vitro and in vivo (2003), J. Pharmacol. Exp. Ther., 305, 1079-1086.
[Lee 2005] Lee, Y.Y.; Westphal, A.H.; de Haan, L.H.; Aarts, J.M.; Rietjens, I.M.; van Berkel, W.J. Human NAD(P)H:quinone oxidoreductase inhibition by flavonoids in living cells (2005), Free Radic. Biol. Med., 39, 257-265.
[Colucci 2007] Colucci, M.A.; Reigan, P.; Siegel, D.; Chilloux, A.; Ross, D.; Moody, C.J. Synthesis and evaluation of 3-aryloxymethyl-1,2-dimethylindole-4,7-diones as mechanism-based inhibitors of NAD(P)H:quinone oxidoreductase 1 (NQO1) activity (2007), J. Med. Chem., 50, 5780-5789.
[Nolan 2007] Nolan, K.A.; Zhao, H.; Faulder, P.F.; Frenkel, A.D.; Timson, D.J.; Siegel, D.; Ross, D.; Burke, T.R.; Stratford, I.J.; Bryce, R.A. Coumarin-based inhibitors of human NAD(P)H:quinone oxidoreductase-1. Identification, structure-activity, off-target effects and in vitro human pancreatic cancer toxicity (2007), J. Med. Chem., 50, 6316-6325.
[Nolan 2010] Nolan, K.A.; Scott, K.A.; Barnes, J.; Doncaster, J.; Whitehead, R.C.; Stratford, I.J. Pharmacological inhibitors of NAD(P)H quinone oxidoreductase, NQO1: structure/activity relationships and functional activity in tumour cells (2010), Biochem. Pharmacol., 80, 977-981.
[Nolan 2009] Nolan, K.A.; Doncaster, J.R.; Dunstan, M.S.; Scott, K.A.; Frenkel, A.D.; Siegel, D.; Ross, D.; Barnes, J.; Levy, C.; Leys, D.; Whitehead, R.C.; Stratford, I.J.; Bryce, R.A. Synthesis and biological evaluation of coumarin-based inhibitors of NAD(P)H: quinone oxidoreductase-1 (NQO1) (2009), J. Med. Chem., 52, 7142-7156.
[Mendoza 2012] Mendoza, M.F.; Hollabaugh, N.M.; Hettiarachchi, S.U.; McCarley, R.L. Human NAD(P)H:quinone oxidoreductase type I (hNQO1) activation of quinone propionic acid trigger groups (2012), Biochemistry, 51, 8014-8026.
[Zhang 2011] Zhang, W.; Go, M.L. Methoxylation of resveratrol: effects on induction of NAD(P)H quinone-oxidoreductase 1 (NQO1) activity and growth inhibitory properties (2011), Bioorg. Med. Chem. Lett., 21, 1032-1035.
[Burke 2011] Burke, P.J.; Wong, L.C.; Jenkins, T.C.; Knox, R.J.; Stanforth, S.P. The synthesis of 2-nitroaryl-1,2,3,4-tetrahydroisoquinolines, nitro-substituted 5,6-dihydrobenzimidazo[2,1-a]isoquinoline N-oxides and related heterocycles as potential bioreducible substrates for the enzymes NAD(P)H: quinone oxidoreductase 1 and E. coli (2011), Bioorg. Med. Chem. Lett., 21, 7447-7450.
[Sasaki 2014] Sasaki, J.; Sano, K.; Hagimori, M.; Yoshikawa, M.; Maeda, M.; Mukai, T. Synthesis and in vitro evaluation of radioiodinated indolequinones targeting NAD(P)H quinone oxidoreductase 1 for internal radiation therapy (2014), Bioorg. Med. Chem., 22, 6039-6046 .
[Bian 2015] Bian, J.; Xu, L.; Deng, B.; Qian, X.; Fan, J.; Yang, X.; Liu, F.; Xu, X.; Guo, X.; Li, X.; Sun, H.; You, Q.; Zhang, X. Synthesis and evaluation of (+-)-dunnione and its ortho-quinone analogues as substrates for NAD(P)H quinone oxidoreductase 1 (NQO1) (2015), Bioorg. Med. Chem. Lett., 25, 1244-1248 .
[Bian 2017] Bian, J.; Li, X.; Xu, L.; Wang, N.; Qian, X.; You, Q.; Zhang, X. Affinity-based small fluorescent probe for NAD(P)H quinone oxidoreductase 1 (NQO1). Design, synthesis and pharmacological evaluation (2017), Eur. J. Med. Chem., 127, 828-839 .
[Lienhart 2017] Lienhart, W.D.; Strandback, E.; Gudipati, V.; Koch, K.; Binter, A.; Uhl, M.K.; Rantasa, D.M.; Bourgeois, B.; Madl, T.; Zangger, K.; Gruber, K.; Macheroux, P. Catalytic competence, structure and stability of the cancer-associated R139W variant of the human NAD(P)H quinone oxidoreductase 1 (NQO1) (2017), FEBS J., 284, 1233-1245 .